A human disease entry

## Pathogens
* Human herpesvirus 5 (Human cytomegalovirus)

## Networks
* Human cytomegalovirus (HCMV) (nt06167)
* TNF signaling (nt06516)
* JAK-STAT signaling (nt06518)
* CGAS-STING signaling (nt06520)
* mTOR signaling (nt06522)
* Apoptosis (nt06524)
* Chemokine signaling (nt06533)

## Drugs
* Ganciclovir
* Ganciclovir sodium
* Cidofovir
* Valganciclovir hydrochloride
* Foscarnet sodium
* Maribavir
* Letermovir

This disease is Cytomegalovirus infection.
KEGG disease H00368
Also called: CMV infection
Category: Viral infectious disease

Cytomegalovirus (CMV) is a double-stranded DNA virus of the Herpesviridae family acquired by late childhood in the majority of individuals. Primary infection is nonspecific but after that the virus becomes latent in multiple organs and can later be reactivated. CMV is an important and common cause of mortality and morbidity in immunocompromised patients such as those with HIV/AIDS or transplant recipients on immunosuppressive therapy.

## Disease pathway maps
* Human cytomegalovirus infection (hsa05163)

## Classification
* Human diseases in ICD-11 classification > 01 Certain infectious or parasitic diseases > Certain other viral diseases > 1D82  Cytomegaloviral disease
* Pathway-based classification of diseases > Signal transduction > nt06518  JAK-STAT signaling
* Pathway-based classification of diseases > Signal transduction > nt06516  TNF signaling
* Pathway-based classification of diseases > Signal transduction > nt06522  mTOR signaling
* Pathway-based classification of diseases > Cellular process > nt06524  Apoptosis
* Pathway-based classification of diseases > Immune system > nt06520  CGAS-STING signaling
* Pathway-based classification of diseases > Immune system > nt06533  Chemokine signaling
* Genome-based classification of infectious diseases > Viral infections > Infections caused by dsDNA viruses

## Cross-references
* ICD-11: 1D82
* MeSH: D003586

## References
* Chisholm C and Lopez L. Cutaneous infections caused by Herpesviridae: a review. Arch Pathol Lab Med 135:1357-62 (2011) PMID:21970493 [env_factor, marker]
* Fishman JA. Infections in immunocompromised hosts and organ transplant recipients: essentials. Liver Transpl 17 Suppl 3:S34-7 (2011) doi:10.1002/lt.22378
* Jackson SE et al. Human cytomegalovirus immunity and immune evasion. Virus Res 157:151-60 (2011) doi:10.1016/j.virusres.2010.10.031
* Jain M et al. Cytomegalovirus infection in non-immunosuppressed critically ill patients. J Infect Dev Ctries 5:571-9 (2011) PMID:21841300 [drug]
* Ross SA et al. Overview of the diagnosis of cytomegalovirus infection. Infect Disord Drug Targets 11:466-74 (2011) PMID:21827433 [marker]
